Organism: Arabidopsis thaliana
Source: PlantRegMap (part 1 of 2)

Targets (751):
- AT1G01150, Homeodomain-like protein with RING/FYVE/PHD-type zinc finger domain-containing protein: ChIP-seq (seedling)
- AT1G01225, NC domain-containing protein-like protein: ChIP-seq (seedling)
- AT1G01350, Zinc finger (CCCH-type/C3HC4-type RING finger) family protein: ChIP-seq (seedling)
- AN (AT1G01510), NAD(P)-binding Rossmann-fold superfamily protein: ChIP-seq (seedling)
- KEA1 (AT1G01790), K+ efflux antiporter 1: ChIP-seq (seedling)
- AT1G01920, SET domain-containing protein: ChIP-seq (seedling)
- ARK2 (AT1G01950), armadillo repeat kinesin 2: ChIP-seq (seedling)
- VAD1 (AT1G02120), GRAM domain family protein: ChIP-seq (seedling)
- AT1G02260, Divalent ion symporter: ChIP-seq (seedling)
- ARFD1A (AT1G02440), ADP-ribosylation factor D1A: ChIP-seq (seedling)
- CSLD5 (AT1G02730), cellulose synthase-like D5: ChIP-seq (seedling)
- AT1G03030, P-loop containing nucleoside triphosphate hydrolases superfamily protein: ChIP-seq (seedling)
- PSAD-2 (AT1G03130), photosystem I subunit D-2: ChIP-seq (seedling)
- AT1G03200, uncharacterized protein: ChIP-seq (seedling)
- ATDUF1 (AT1G03300), agenet domain protein (DOMAIN OF UNKNOWN FUNCTION 724 1): ChIP-seq (seedling)
- DBE1 (AT1G03310), debranching enzyme 1: ChIP-seq (seedling)
- AT1G03340, uncharacterized protein: ChIP-seq (seedling)
- AT1G03400, 2-oxoglutarate (2OG) and Fe(II)-dependent oxygenase superfamily protein: ChIP-seq (seedling)
- AT1G03560, Pentatricopeptide repeat (PPR-like) superfamily protein: ChIP-seq (seedling)
- AT1G03940, HXXXD-type acyl-transferase family protein: ChIP-seq (seedling)
- BARD1 (AT1G04020), breast cancer associated RING 1: ChIP-seq (seedling)
- AT1G04425, ncRNA: ChIP-seq (seedling)
- PKT4 (AT1G04710), peroxisomal 3-ketoacyl-CoA thiolase 4: ChIP-seq (seedling)
- AT1G05120, Helicase protein with RING/U-box domain-containing protein: ChIP-seq (seedling)
- AT1G05136, uncharacterized protein: ChIP-seq (seedling)
- URH2 (AT1G05620), uridine-ribohydrolase 2: ChIP-seq (seedling)
- AT1G05835, PHD finger protein: ChIP-seq (seedling)
- AT1G05910, cell division cycle protein 48-related / CDC48-like protein: ChIP-seq (seedling)
- AT1G06640, 2-oxoglutarate (2OG) and Fe(II)-dependent oxygenase superfamily protein: ChIP-seq (seedling)
- AT1G07830, ribosomal protein L29 family protein: ChIP-seq (seedling)
- OTP82 (AT1G08070), Tetratricopeptide repeat (TPR)-like superfamily protein: ChIP-seq (seedling)
- CJD1 (AT1G08640), Chloroplast J-like domain 1: ChIP-seq (seedling)
- CAX11 (AT1G08960), cation exchanger 11: ChIP-seq (seedling)
- RPT5B (AT1G09100), 26S proteasome AAA-ATPase subunit RPT5B: ChIP-seq (seedling)
- AT1G09421, ncRNA: ChIP-seq (seedling)
- AT1G09590, Translation protein SH3-like family protein: ChIP-seq (seedling)
- AT1G09995, DNA repair DEAD helicase RAD3/XP-D subfamily protein: ChIP-seq (seedling)
- AT1G10320, Zinc finger C-x8-C-x5-C-x3-H type family protein: ChIP-seq (seedling)
- AT1G10330, Tetratricopeptide repeat (TPR)-like superfamily protein: ChIP-seq (seedling)
- AT1G10417, RUN/FYVE domain protein: ChIP-seq (seedling)
- AT1G11050, Protein kinase superfamily protein: ChIP-seq (seedling)
- AT1G11160, Transducin/WD40 repeat-like superfamily protein: ChIP-seq (seedling)
- AT1G11560, Oligosaccharyltransferase complex/magnesium transporter family protein: ChIP-seq (seedling)
- AT1G11785, uncharacterized protein: ChIP-seq (seedling)
- AT1G11900, Tetratricopeptide repeat (TPR)-like superfamily protein: ChIP-seq (seedling)
- NRT1.1 (AT1G12110), nitrate transporter 1.1: ChIP-seq (seedling)
- AT1G12800, Nucleic acid-binding, OB-fold-like protein: ChIP-seq (seedling)
- ST4C (AT1G13430), sulfotransferase 4C: ChIP-seq (seedling)
- QUL1 (AT1G13860), QUASIMODO2 LIKE 1: ChIP-seq (seedling)
- AT1G14450, NADH dehydrogenase (ubiquinone)s: ChIP-seq (seedling)
- RDR1 (AT1G14790), RNA-dependent RNA polymerase 1: ChIP-seq (seedling)
- QSOX1 (AT1G15020), quiescin-sulfhydryl oxidase 1: ChIP-seq (seedling)
- AT1G15165, RING/FYVE/PHD zinc finger superfamily protein: ChIP-seq (seedling)
- AT1G15250, Zinc-binding ribosomal protein family protein: ChIP-seq (seedling)
- AT1G15260, LOW protein: ATP-dependent RNA helicase-like protein: ChIP-seq (seedling)
- AT1G15290, Tetratricopeptide repeat (TPR)-like superfamily protein: ChIP-seq (seedling)
- SHN1 (AT1G15360), Integrase-type DNA-binding superfamily protein: ChIP-seq (seedling)
- PWP2 (AT1G15440), periodic tryptophan protein 2: ChIP-seq (seedling)
- CENP-C (AT1G15660), centromere protein C: ChIP-seq (seedling)
- AT1G15885, uncharacterized protein: ChIP-seq (seedling)
- AT1G15890, Disease resistance protein (CC-NBS-LRR class) family: ChIP-seq (seedling)
- Hsp70b (AT1G16030), heat shock protein 70B: ChIP-seq (seedling)
- GAPCP-2 (AT1G16300), glyceraldehyde-3-phosphate dehydrogenase of plastid 2: ChIP-seq (seedling)
- AT1G16820, vacuolar ATP synthase catalytic subunit-related / V-ATPase-related / vacuolar proton pump-like protein: ChIP-seq (seedling)
- AT1G16825, Reticulon family protein: ChIP-seq (seedling)
- AT1G17130, coiled-coil protein (DUF572): ChIP-seq (seedling)
- TRFL3 (AT1G17460), TRF-like 3: ChIP-seq (seedling)
- IQD7 (AT1G17480), IQ-domain 7: ChIP-seq (seedling)
- AT1G17490, epidermal patterning factor-like protein: ChIP-seq (seedling)
- ABCG11 (AT1G17840), white-brown complex-like protein: ChIP-seq (seedling)
- GER2 (AT1G17890), NAD(P)-binding Rossmann-fold superfamily protein: ChIP-seq (seedling)
- BEE1 (AT1G18400), BR enhanced expression 1: ChIP-seq (seedling)
- AT1G18415, ncRNA: ChIP-seq (seedling)
- AT1G18440, Peptidyl-tRNA hydrolase family protein: ChIP-seq (seedling)
- PSP (AT1G18640), 3-phosphoserine phosphatase: ChIP-seq (seedling)
- AT1G18773, acyl thioesterase-like protein: ChIP-seq (seedling)
- AT1G18940, Nodulin-like / Major Facilitator Superfamily protein: ChIP-seq (seedling)
- AT1G18980, RmlC-like cupins superfamily protein: ChIP-seq (seedling)
- MIR864 (AT1G19464), ncRNA: ChIP-seq (seedling)
- AT1G19930, Galactose oxidase/kelch repeat superfamily protein: ChIP-seq (seedling)
- AT1G20180, transmembrane protein (DUF677): ChIP-seq (seedling)
- AT1G20270, 2-oxoglutarate (2OG) and Fe(II)-dependent oxygenase superfamily protein: ChIP-seq (seedling)
- TIM17-1 (AT1G20350), translocase inner membrane subunit 17-1: ChIP-seq (seedling)
- OPCL1 (AT1G20510), OPC-8:0 CoA ligase1: ChIP-seq (seedling)
- AT1G20515, ncRNA: ChIP-seq (seedling)
- AT1G20800, F-box/associated interaction domain protein: ChIP-seq (seedling)
- AT1G20810, FKBP-like peptidyl-prolyl cis-trans isomerase family protein: ChIP-seq (seedling)
- CDKB2;2 (AT1G20930), cyclin-dependent kinase B2;2: ChIP-seq (seedling)
- ZYP1a (AT1G22260), Myosin heavy chain-related protein: ChIP-seq (seedling)
- AT1G22520, MICOS complex subunit Mic10-like protein (DUF543): ChIP-seq (seedling)
- GAMMA-ADAPTIN 1 (AT1G23900), gamma-adaptin 1: ChIP-seq (seedling)
- AT1G24330, ARM repeat superfamily protein: ChIP-seq (seedling)
- AT1G25480, aluminum activated malate transporter family protein: ChIP-seq (seedling)
- AT1G26160, Metal-dependent phosphohydrolase: ChIP-seq (seedling)
- AT1G26330, DNA binding protein: ChIP-seq (seedling)
- GRF12 (AT1G26480), general regulatory factor 12: ChIP-seq (seedling)
- AT1G26500, Pentatricopeptide repeat (PPR) superfamily protein: ChIP-seq (seedling)
- MYB117 (AT1G26780), myb domain protein 117: ChIP-seq (seedling)
- RNS3 (AT1G26820), ribonuclease 3: ChIP-seq (seedling)
- AT1G27050, homeobox leucine zipper protein: ChIP-seq (seedling)
- AT1G27350, Ribosome associated membrane protein RAMP4: ChIP-seq (seedling)
- AT1G27480, alpha/beta-Hydrolases superfamily protein: ChIP-seq (seedling)
- AT1G27890, Polynucleotidyl transferase, ribonuclease H-like superfamily protein: ChIP-seq (seedling)
- NTF2B (AT1G27970), nuclear transport factor 2B: ChIP-seq (seedling)
- GH3.17 (AT1G28130), Auxin-responsive GH3 family protein: ChIP-seq (seedling)
- SOT7 (AT1G28170), sulfotransferase 7: ChIP-seq (seedling)
- GRX480 (AT1G28480), Thioredoxin superfamily protein: ChIP-seq (seedling)
- AT1G29000, Heavy metal transport/detoxification superfamily protein: ChIP-seq (seedling)
- AT1G29025, Calcium-binding EF-hand family protein: ChIP-seq (seedling)
- AT1G29820, Magnesium transporter CorA-like family protein: ChIP-seq (seedling)
- AAE14 (AT1G30520), acyl-activating enzyme 14: ChIP-seq (seedling)
- OSB4 (AT1G31010), organellar single-stranded DNA binding protein 4: ChIP-seq (seedling)
- AT1G31040, PLATZ transcription factor family protein: ChIP-seq (seedling)
- MIR167d (AT1G31173), ncRNA: ChIP-seq (seedling)
- TRM9 (AT1G31600), RNA-binding (RRM/RBD/RNP motifs) family protein: ChIP-seq (seedling)
- AT1G31835, uncharacterized protein: ChIP-seq (seedling)
- AT1G32690, DUF740 family protein: ChIP-seq (seedling)
- SAR1 (AT1G33410), SUPPRESSOR OF AUXIN RESISTANCE1: ChIP-seq (seedling)
- AT1G34040, Pyridoxal phosphate (PLP)-dependent transferases superfamily protein: ChIP-seq (seedling)
- AT1G35180, TRAM, LAG1 and CLN8 (TLC) lipid-sensing domain containing protein: ChIP-seq (seedling)
- AT1G35250, Thioesterase superfamily protein: ChIP-seq (seedling)
- AT1G35330, RING/U-box superfamily protein: ChIP-seq (seedling)
- AT1G35350, EXS (ERD1/XPR1/SYG1) family protein: ChIP-seq (seedling)
- HOS10 (AT1G35515), high response to osmotic stress 10: ChIP-seq (seedling)
- ACC2 (AT1G36180), acetyl-CoA carboxylase 2: ChIP-seq (seedling)
- AT1G43910, P-loop containing nucleoside triphosphate hydrolases superfamily protein: ChIP-seq (seedling)
- CYCA1;1 (AT1G44110), Cyclin A1;1: ChIP-seq (seedling)
- 5PTASE11 (AT1G47510), inositol polyphosphate 5-phosphatase 11: ChIP-seq (seedling)
- RLP7 (AT1G47890), receptor like protein 7: ChIP-seq (seedling)
- AT1G48430, Dihydroxyacetone kinase: ChIP-seq (seedling)
- AT1G48550, Vacuolar protein sorting-associated protein 26: ChIP-seq (seedling)
- AT1G48830, Ribosomal protein S7e family protein: ChIP-seq (seedling)
- AT1G49010, Duplicated homeodomain-like superfamily protein: ChIP-seq (seedling)
- PERK7 (AT1G49270), Protein kinase superfamily protein: ChIP-seq (seedling)
- GDC1 (AT1G50900), Ankyrin repeat family protein: ChIP-seq (seedling)
- AT1G52600, Peptidase S24/S26A/S26B/S26C family protein: ChIP-seq (seedling)
- AT1G53360, F-box/associated interaction domain protein: ChIP-seq (seedling)
- AT1G53660, nodulin MtN21 /EamA-like transporter family protein: ChIP-seq (seedling)
- CYP59 (AT1G53720), cyclophilin 59: ChIP-seq (seedling)
- AT1G53800, muscle M-line assembly protein: ChIP-seq (seedling)
- CCX4 (AT1G54115), cation calcium exchanger 4: ChIP-seq (seedling)
- AT1G54220, Dihydrolipoamide acetyltransferase, long form protein: ChIP-seq (seedling)
- AT1G54355, ncRNA: ChIP-seq (seedling)
- AT1G54530, Calcium-binding EF hand family protein: ChIP-seq (seedling)
- HAC4 (AT1G55970), histone acetyltransferase of the CBP family 4: ChIP-seq (seedling)
- AT1G56040, HEAT/U-box protein: ChIP-seq (seedling)
- AT1G56045, Ribosomal protein L41 family: ChIP-seq (seedling)
- AT1G56085, Cyclophilin: ChIP-seq (seedling)
- AT1G56165, ncRNA: ChIP-seq (seedling)
- PP2-B13 (AT1G56240), phloem protein 2-B13: ChIP-seq (seedling)
- TPR5 (AT1G56440), Tetratricopeptide repeat (TPR)-like superfamily protein: ChIP-seq (seedling)
- HO4 (AT1G58300), heme oxygenase 4: ChIP-seq (seedling)
- BGLU4 (AT1G60090), beta glucosidase 4: ChIP-seq (seedling)
- CPSF73-I (AT1G61010), cleavage and polyadenylation specificity factor 73-I: ChIP-seq (seedling)
- AT1G61750, Receptor-like protein kinase-related family protein: ChIP-seq (seedling)
- AT1G62760, Plant invertase/pectin methylesterase inhibitor superfamily protein: ChIP-seq (seedling)
- VHA-E3 (AT1G64200), vacuolar H+-ATPase subunit E isoform 3: ChIP-seq (seedling)
- TOM7-2 (AT1G64220), translocase of outer membrane 7 kDa subunit 2: ChIP-seq (seedling)
- CYP702A1 (AT1G65670), cytochrome P450, family 702, subfamily A, polypeptide 1: ChIP-seq (seedling)
- AT1G65710, serine/arginine repetitive matrix-like protein: ChIP-seq (seedling)
- VIM2 (AT1G66050), Zinc finger (C3HC4-type RING finger) family protein: ChIP-seq (seedling)
- AT1G66090, Disease resistance protein (TIR-NBS class): ChIP-seq (seedling)
- AT1G66440, Cysteine/Histidine-rich C1 domain family protein: ChIP-seq (seedling)
- RHD6 (AT1G66470), ROOT HAIR DEFECTIVE6: ChIP-seq (seedling)
- WRKY67 (AT1G66550), WRKY DNA-binding protein 67: ChIP-seq (seedling)
- AT1G66780, MATE efflux family protein: ChIP-seq (seedling)
- AT1G67105, ncRNA: ChIP-seq (seedling)
- AT1G67460, Minichromosome maintenance (MCM2/3/5) family protein: ChIP-seq (seedling)
- AT1G67470, Protein kinase superfamily protein: ChIP-seq (seedling)
- AT1G67540, uncharacterized protein: ChIP-seq (seedling)
- URE (AT1G67550), urease: ChIP-seq (seedling)
- AT1G67856, RING/U-box superfamily protein: ChIP-seq (seedling)
- AT1G67930, Golgi transport complex protein-like protein: ChIP-seq (seedling)
- AT1G68260, Thioesterase superfamily protein: ChIP-seq (seedling)
- AT1G69290, Pentatricopeptide repeat (PPR) superfamily protein: ChIP-seq (seedling)
- AT1G69470, heat shock protein-binding protein: ChIP-seq (seedling)
- AT1G69520, S-adenosyl-L-methionine-dependent methyltransferases superfamily protein: ChIP-seq (seedling)
- AT1G70380, F-box and associated interaction domains-containing protein: ChIP-seq (seedling)
- AOAT2 (AT1G70580), alanine-2-oxoglutarate aminotransferase 2: ChIP-seq (seedling)
- AT1G71528, ncRNA: ChIP-seq (seedling)
- AT1G71530, Protein kinase superfamily protein: ChIP-seq (seedling)
- PDE338 (AT1G71720), Nucleic acid-binding proteins superfamily: ChIP-seq (seedling)
- SUC1 (AT1G71880), sucrose-proton symporter 1: ChIP-seq (seedling)
- AT1G72060, serine-type endopeptidase inhibitor: ChIP-seq (seedling)
- AT1G72250, Di-glucose binding protein with Kinesin motor domain-containing protein: ChIP-seq (seedling)
- AT1G72270, nucleolar pre-ribosomal-associated protein: ChIP-seq (seedling)
- iqd8 (AT1G72670), IQ-domain 8: ChIP-seq (seedling)
- ARP4A (AT1G73910), actin-related proteins 4A: ChIP-seq (seedling)
- ENO1 (AT1G74030), enolase 1: ChIP-seq (seedling)
- HSP101 (AT1G74310), heat shock protein 101: ChIP-seq (seedling)
- AT1G74440, ER membrane protein, putative (DUF962): ChIP-seq (seedling)
- AT1G76050, Pseudouridine synthase family protein: ChIP-seq (seedling)
- AT1G76220, hypothetical protein (DUF241): ChIP-seq (seedling)
- CDKB2;1 (AT1G76540), cyclin-dependent kinase B2;1: ChIP-seq (seedling)
- AT1G76630, Tetratricopeptide repeat (TPR)-like superfamily protein: ChIP-seq (seedling)
- AT1G77550, tubulin-tyrosine ligase: ChIP-seq (seedling)
- AT1G77570, Winged helix-turn-helix transcription repressor DNA-binding protein: ChIP-seq (seedling)
- GSTU22 (AT1G78340), glutathione S-transferase TAU 22: ChIP-seq (seedling)
- emb1473 (AT1G78630), Ribosomal protein L13 family protein: ChIP-seq (seedling)
- At1g78690p (AT1G78690), Phospholipid/glycerol acyltransferase family protein: ChIP-seq (seedling)
- AT1G78910, Pseudouridine synthase family protein: ChIP-seq (seedling)
- PTAC17 (AT1G80480), plastid transcriptionally active 17: ChIP-seq (seedling)
- PDE318 (AT1G80770), P-loop containing nucleoside triphosphate hydrolases superfamily protein: ChIP-seq (seedling)
- BAT1 (AT2G01170), HXXXD-type acyl-transferase family protein: ChIP-seq (seedling)
- AT2G01410, NHL domain-containing protein: ChIP-seq (seedling)
- STL2P (AT2G01470), SEC12P-like 2 protein: ChIP-seq (seedling)
- PAP7 (AT2G01880), purple acid phosphatase 7: ChIP-seq (seedling)
- SGR5 (AT2G01940), C2H2-like zinc finger protein: ChIP-seq (seedling)
- PP2-B5 (AT2G02300), phloem protein 2-B5: ChIP-seq (seedling)
- AT2G02680, Cysteine/Histidine-rich C1 domain family protein: ChIP-seq (seedling)
- AT2G03550, alpha/beta-Hydrolases superfamily protein: ChIP-seq (seedling)
- AT2G03780, Translin family protein: ChIP-seq (seedling)
- LACS8 (AT2G04350), AMP-dependent synthetase and ligase family protein: ChIP-seq (seedling)
- GRP3S (AT2G05380), glycine-rich protein 3 short isoform: ChIP-seq (seedling)
- AT2G05760, Xanthine/uracil permease family protein: ChIP-seq (seedling)
- ABCG5 (AT2G13610), ABC-2 type transporter family protein: ChIP-seq (seedling)
- VSR3 (AT2G14740), vacuolar sorting receptor 3: ChIP-seq (seedling)
- SQN (AT2G15790), peptidyl-prolyl cis-trans isomerase / cyclophilin-40 (CYP40) / rotamase: ChIP-seq (seedling)
- UBC29 (AT2G16740), ubiquitin-conjugating enzyme 29: ChIP-seq (seedling)
- MSI2 (AT2G16780), Transducin family protein / WD-40 repeat family protein: ChIP-seq (seedling)
- AT2G17010, Mechanosensitive ion channel family protein: ChIP-seq (seedling)
- AT2G17030, F-box SKIP23-like protein (DUF295): ChIP-seq (seedling)
- AT2G17140, Pentatricopeptide repeat (PPR) superfamily protein: ChIP-seq (seedling)
- AT2G17600, Cysteine/Histidine-rich C1 domain family protein: ChIP-seq (seedling)
- AT2G17940, WEB family protein (DUF827): ChIP-seq (seedling)
- AT2G17975, zinc finger (Ran-binding) family protein: ChIP-seq (seedling)
- TAF14 (AT2G18000), TBP-associated factor 14: ChIP-seq (seedling)
- MSRA5 (AT2G18030), Peptide methionine sulfoxide reductase family protein: ChIP-seq (seedling)
- AT2G18193, P-loop containing nucleoside triphosphate hydrolases superfamily protein: ChIP-seq (seedling)
- AT2G18220, Noc2p family: ChIP-seq (seedling)
- AT2G18340, late embryogenesis abundant domain-containing protein / LEA domain-containing protein: ChIP-seq (seedling)
- SDH1-2 (AT2G18450), succinate dehydrogenase 1-2: ChIP-seq (seedling)
- AT2G18600, Ubiquitin-conjugating enzyme family protein: ChIP-seq (seedling)
- AT2G19650, Cysteine/Histidine-rich C1 domain family protein: ChIP-seq (seedling)
- AT2G19870, tRNA/rRNA methyltransferase (SpoU) family protein: ChIP-seq (seedling)
- AT2G19910, RNA-dependent RNA polymerase family protein: ChIP-seq (seedling)
- AT2G19940, Putative N-acetyl-gamma-glutamyl-phosphate reductase: ChIP-seq (seedling)
- AT2G20060, Ribosomal protein L4/L1 family: ChIP-seq (seedling)
- AT2G20142, Toll-Interleukin-Resistance (TIR) domain family protein: ChIP-seq (seedling)
- AT2G20320, DENN (AEX-3) domain-containing protein: ChIP-seq (seedling)
- AT2G20835, uncharacterized protein: ChIP-seq (seedling)
- APL4 (AT2G21590), Glucose-1-phosphate adenylyltransferase family protein: ChIP-seq (seedling)
- AT2G21690, RNA-binding (RRM/RBD/RNP motifs) family protein: ChIP-seq (seedling)
- EMB2219 (AT2G21710), Mitochondrial transcription termination factor family protein: ChIP-seq (seedling)
- SKIP6 (AT2G21950), SKP1 interacting partner 6: ChIP-seq (seedling)
- AT2G22370, mediator of RNA polymerase II transcription subunit: ChIP-seq (seedling)
- AT2G22610, Di-glucose binding protein with Kinesin motor domain-containing protein: ChIP-seq (seedling)
- AT2G23300, Leucine-rich repeat protein kinase family protein: ChIP-seq (seedling)
- ACL (AT2G23600), acetone-cyanohydrin lyase: ChIP-seq (seedling)
- AT2G23890, HAD-superfamily hydrolase, subfamily IG, 5'-nucleotidase: ChIP-seq (seedling)
- AT2G24290, ubiquitin-associated protein (DUF1068): ChIP-seq (seedling)
- AT2G25735, uncharacterized protein: ChIP-seq (seedling)
- AT2G25740, ATP-dependent protease La (LON) domain protein: ChIP-seq (seedling)
- emb1187 (AT2G26830), Protein kinase superfamily protein: ChIP-seq (seedling)
- CYP705A9 (AT2G27010), cytochrome P450, family 705, subfamily A, polypeptide 9: ChIP-seq (seedling)
- CKS2 (AT2G27970), CDK-subunit 2: ChIP-seq (seedling)
- NCRK (AT2G28250), Protein kinase superfamily protein: ChIP-seq (seedling)
- GSTU3 (AT2G29470), glutathione S-transferase tau 3: ChIP-seq (seedling)
- AT2G29770, Galactose oxidase/kelch repeat superfamily protein: ChIP-seq (seedling)
- AT2G30150, UDP-Glycosyltransferase superfamily protein: ChIP-seq (seedling)
- AT2G30460, Nucleotide/sugar transporter family protein: ChIP-seq (seedling)
- AT2G30945, ncRNA: ChIP-seq (seedling)
- ATX1 (AT2G31650), homolog of anti-oxidant 1: ChIP-seq (seedling)
- AT2G32200, cysteine-rich/transmembrane domain A-like protein: ChIP-seq (seedling)
- AT2G34355, Major facilitator superfamily protein: ChIP-seq (seedling)
- LHB1B1 (AT2G34430), light-harvesting chlorophyll-protein complex II subunit B1: ChIP-seq (seedling)
- AT2G34460, NAD(P)-binding Rossmann-fold superfamily protein: ChIP-seq (seedling)
- LEA18 (AT2G35300), Late embryogenesis abundant protein, group 1 protein: ChIP-seq (seedling)
- GDCH (AT2G35370), glycine decarboxylase complex H: ChIP-seq (seedling)
- XEG113 (AT2G35610), xyloglucanase 113: ChIP-seq (seedling)
- AT2G35640, Homeodomain-like superfamily protein: ChIP-seq (seedling)
- AT2G35820, ureidoglycolate hydrolase: ChIP-seq (seedling)
- AT2G36160, Ribosomal protein S11 family protein: ChIP-seq (seedling)
- AT2G36200, P-loop containing nucleoside triphosphate hydrolases superfamily protein: ChIP-seq (seedling)
- DML1 (AT2G36490), demeter-like 1: ChIP-seq (seedling)
- UGT73C2 (AT2G36760), UDP-glucosyl transferase 73C2: ChIP-seq (seedling)
- AT2G36810, ARM repeat superfamily protein: ChIP-seq (seedling)
- RAX2 (AT2G36890), Duplicated homeodomain-like superfamily protein: ChIP-seq (seedling)
- PHT4;2 (AT2G38060), phosphate transporter 4;2: ChIP-seq (seedling)
- AT2G38160, uncharacterized protein: ChIP-seq (seedling)
- EMB2765 (AT2G38770), P-loop containing nucleoside triphosphate hydrolases superfamily protein: ChIP-seq (seedling)
- AT2G38823, uncharacterized protein: ChIP-seq (seedling)
- AT2G39020, Acyl-CoA N-acyltransferases (NAT) superfamily protein: ChIP-seq (seedling)
- AT2G39280, Ypt/Rab-GAP domain of gyp1p superfamily protein: ChIP-seq (seedling)
- PGP1 (AT2G39290), phosphatidylglycerolphosphate synthase 1: ChIP-seq (seedling)
- CLC2 (AT2G40060), Clathrin light chain protein: ChIP-seq (seedling)
- AT2G40660, Nucleic acid-binding, OB-fold-like protein: ChIP-seq (seedling)
- AT2G40860, protein kinase family protein / protein phosphatase 2C (PP2C) family protein: ChIP-seq (seedling)
- AT2G41470, agamous-like MADS-box protein: ChIP-seq (seedling)
- AT2G41710, Integrase-type DNA-binding superfamily protein: ChIP-seq (seedling)
- BRIZ1 (AT2G42160), zinc finger (ubiquitin-hydrolase) domain-containing protein: ChIP-seq (seedling)
- AT2G42190, rho GTPase-activating gacO-like protein: ChIP-seq (seedling)
- UVI4 (AT2G42260), uv-b-insensitive 4: ChIP-seq (seedling)
- BZIP34 (AT2G42380), Basic-leucine zipper (bZIP) transcription factor family protein: ChIP-seq (seedling)
- AT2G42485, ncRNA: ChIP-seq (seedling)
- AT2G42510, survival motor neuron interacting protein: ChIP-seq (seedling)
- AT2G42975, myosin-G heavy chain-like protein: ChIP-seq (seedling)
- BIO2 (AT2G43360), Radical SAM superfamily protein: ChIP-seq (seedling)
- AT2G43990, GPI-anchored adhesin-like protein: ChIP-seq (seedling)
- MAP2A (AT2G44180), methionine aminopeptidase 2A: ChIP-seq (seedling)
- EDE1 (AT2G44190), ENDOSPERM DEFECTIVE protein (DUF566): ChIP-seq (seedling)
- AT2G44510, CDK inhibitor P21 binding protein: ChIP-seq (seedling)
- EMB2766 (AT2G45000), structural constituent of nuclear pore: ChIP-seq (seedling)
- AT2G45320, polyphosphatidylinositol phosphatase: ChIP-seq (seedling)
- AT2G45870, Bestrophin-like protein: ChIP-seq (seedling)
- AT2G46150, Late embryogenesis abundant (LEA) hydroxyproline-rich glycoprotein family: ChIP-seq (seedling)
- GC4 (AT2G46180), golgin Putative 4: ChIP-seq (seedling)
- AT2G46290, Transducin/WD40 repeat-like superfamily protein: ChIP-seq (seedling)
- AT2G46300, Late embryogenesis abundant (LEA) hydroxyproline-rich glycoprotein family: ChIP-seq (seedling)
- DUF6 (AT2G47230), agenet domain protein (DOMAIN OF UNKNOWN FUNCTION 724 6): ChIP-seq (seedling)
- AT2G47970, Nuclear pore localization protein NPL4: ChIP-seq (seedling)
- AT3G01380, sulfatase and phosphatidylinositolglycan class N domain-containing protein: ChIP-seq (seedling)
- AT3G01450, ARM repeat superfamily protein: ChIP-seq (seedling)
- AT3G01710, TPX2 (targeting protein for Xklp2) protein family: ChIP-seq (seedling)
- AT3G02270, Trimeric LpxA-like enzyme: ChIP-seq (seedling)
- AT3G02320, N2,N2-dimethylguanosine tRNA methyltransferase: ChIP-seq (seedling)
- AT3G02370, tRNA-splicing endonuclease subunit: ChIP-seq (seedling)
- RTFL19 (AT3G02493), ROTUNDIFOLIA like 19: ChIP-seq (seedling)
- NBS1 (AT3G02680), nijmegen breakage syndrome 1: ChIP-seq (seedling)
- AT3G02710, ARM repeat superfamily protein: ChIP-seq (seedling)
- VTC4 (AT3G02870), Inositol monophosphatase family protein: ChIP-seq (seedling)
- AT3G03060, P-loop containing nucleoside triphosphate hydrolases superfamily protein: ChIP-seq (seedling)
- AT3G03456: ChIP-seq (seedling)
- AT3G04230, Ribosomal protein S5 domain 2-like superfamily protein: ChIP-seq (seedling)
- RAD9 (AT3G05480), cell cycle checkpoint control protein family: ChIP-seq (seedling)
- NP3 (AT3G06030), NPK1-related protein kinase 3: ChIP-seq (seedling)
- MUTE (AT3G06120), basic helix-loop-helix (bHLH) DNA-binding superfamily protein: ChIP-seq (seedling)
- AT3G06280, F-box associated ubiquitination effector family protein: ChIP-seq (seedling)
- AT3G06570, Galactose oxidase/kelch repeat superfamily protein: ChIP-seq (seedling)
- AT3G06600, uncharacterized protein: ChIP-seq (seedling)
- AT3G06880, Transducin/WD40 repeat-like superfamily protein: ChIP-seq (seedling)
- AT3G07000, Cysteine/Histidine-rich C1 domain family protein: ChIP-seq (seedling)
- emb1974 (AT3G07060), NHL domain-containing protein: ChIP-seq (seedling)
- AT3G07110, Ribosomal protein L13 family protein: ChIP-seq (seedling)
- AT3G07200, RING/U-box superfamily protein: ChIP-seq (seedling)
- AT3G07590, Small nuclear ribonucleoprotein family protein: ChIP-seq (seedling)
- ADA2A (AT3G07740), ADA2 2A: ChIP-seq (seedling)
- AT3G08640, alphavirus core family protein (DUF3411): ChIP-seq (seedling)
- AT3G09060, Pentatricopeptide repeat (PPR) superfamily protein: ChIP-seq (seedling)
- AT3G09430, peptide transporter family protein: ChIP-seq (seedling)
- AT3G09500, Ribosomal L29 family protein: ChIP-seq (seedling)
- AT3G09505, tRNA-Arg: ChIP-seq (seedling)
- AT3G09720, P-loop containing nucleoside triphosphate hydrolases superfamily protein: ChIP-seq (seedling)
- MEE67 (AT3G10110), Mitochondrial import inner membrane translocase subunit Tim17/Tim22/Tim23 family protein: ChIP-seq (seedling)
- SCPL7 (AT3G10450), serine carboxypeptidase-like 7: ChIP-seq (seedling)
- APEM9 (AT3G10572), 3-phosphoinositide-dependent protein kinase-1: ChIP-seq (seedling)
- AT3G10590, Duplicated homeodomain-like superfamily protein: ChIP-seq (seedling)
- GLY2 (AT3G10850), Metallo-hydrolase/oxidoreductase superfamily protein: ChIP-seq (seedling)
- AT3G11000, DCD (Development and Cell Death) domain protein: ChIP-seq (seedling)
- FER2 (AT3G11050), ferritin 2: ChIP-seq (seedling)
- RLP35 (AT3G11080), receptor like protein 35: ChIP-seq (seedling)
- AT3G11560, LETM1-like protein: ChIP-seq (seedling)
- HST (AT3G11945), homogentisate prenyltransferase: ChIP-seq (seedling)
- TBL1 (AT3G12060), trichome birefringence-like protein (DUF828): ChIP-seq (seedling)
- emb2738 (AT3G12080), GTP-binding family protein: ChIP-seq (seedling)
- scpl16 (AT3G12220), serine carboxypeptidase-like 16: ChIP-seq (seedling)
- AT3G12470, Polynucleotidyl transferase, ribonuclease H-like superfamily protein: ChIP-seq (seedling)
- AT3G12870, uncharacterized protein: ChIP-seq (seedling)
- AT3G12880, Plant invertase/pectin methylesterase inhibitor superfamily protein: ChIP-seq (seedling)
- ATSPO11-1 (AT3G13170), Spo11/DNA topoisomerase VI, subunit A protein: ChIP-seq (seedling)
- AT3G13180, NOL1/NOP2/sun family protein / antitermination NusB domain-containing protein: ChIP-seq (seedling)
- AT3G13432, uncharacterized protein: ChIP-seq (seedling)
- AT3G13435, uncharacterized protein: ChIP-seq (seedling)
- HAOX2 (AT3G14150), Aldolase-type TIM barrel family protein: ChIP-seq (seedling)
- CYP72A8 (AT3G14620), cytochrome P450, family 72, subfamily A, polypeptide 8: ChIP-seq (seedling)
- AT3G15290, 3-hydroxyacyl-CoA dehydrogenase family protein: ChIP-seq (seedling)
- AT3G15460, Ribosomal RNA processing Brix domain protein: ChIP-seq (seedling)
- AT3G15530, S-adenosyl-L-methionine-dependent methyltransferases superfamily protein: ChIP-seq (seedling)
- AT3G15920, Phox (PX) domain-containing protein: ChIP-seq (seedling)
- AT3G15930, Pentatricopeptide repeat (PPR) superfamily protein: ChIP-seq (seedling)
- PDX1.2 (AT3G16050), pyridoxine biosynthesis 1.2: ChIP-seq (seedling)
- EMB2083 (AT3G16290), AAA-type ATPase family protein: ChIP-seq (seedling)
- AT3G16700, Fumarylacetoacetate (FAA) hydrolase family: ChIP-seq (seedling)
- AT3G16780, Ribosomal protein L19e family protein: ChIP-seq (seedling)

Regulon: RD26 regulon
Regulator gene: AT4G27410, NAC (No Apical Meristem) domain transcriptional regulator superfamily protein
